EC 3.7.1.3: kynureninase (BRENDA) (part 1 of 3)
Reaction: L-kynurenine + H2O = anthranilate + L-alanine
Class: Hydrolases > Acting on carbon-carbon bonds > In ketonic substances
Synonyms: HsKynase, Kynase, KYNU, kynureninase, L-kynurenine hydrolase, PfKynase
BRENDA pathways: tryptophan metabolism
KEGG pathways: Tryptophan metabolism
MetaCyc pathways: 3-hydroxy-4-methyl-anthranilate biosynthesis II; L-tryptophan degradation I (via anthranilate); L-tryptophan degradation XI (mammalian, via kynurenine); L-tryptophan degradation to 2-amino-3-carboxymuconate semialdehyde

Protein:
- Rattus norvegicus, Neurospora crassa, Sus scrofa, Pseudomonas marginalis, Aspergillus niger, Penicillium roqueforti, Pseudomonas fluorescens, Rhizopus stolonifer, amphibia, aves, Bos taurus, Canis lupus familiaris, Cavia porcellus, Chondrichthyes, Homo sapiens, Mus musculus, Testudines, Xanthomonas arboricola pv. pruni, Streptomyces parvulus, Suncus murinus, Meriones unguiculatus, Oryctolagus cuniculus, Escherichia coli, Rhizobium leguminosarum [Stevens 1985, Jacoby 1953a, Jacoby 1953b, Knox 1952, Wiss 1956, Moriguchi 1973a, Moriguchi 1973b, Shetty 1975, Tanizawa 1976, Tanizawa 1979a, Tanizawa 1979b, Soda 1979, Tanizawa 1979d, Takeuchi 1980, Troost 1980, Bild 1984, Kishore 1984, Palcic 1985, Shibata 1991, Okuno 1991, Phillips 1991, Carpenedo 1994, Moroni 1996, Giordani 1996, Koushik 1997]
- further papers [Fujigaki 1998, Phillips 1998, Koushik 1998, Drysdale 1998, Cyr 1999, Allegri 2003, Gawandi 2004, Fitzgerald 2001, Walsh 2003, Walsh 2002, Heiss 2003, Pellicciari 2006, Comai 2005, Li 2005, Christensen 2007, Kumar 2010, Feng 2012]
- constitutive and inducible enzyme; Neurospora crassa [Tanizawa 1979c]
- constitutive enzyme; Saccharomyces cerevisiae [Soda 1979]
- male normolipidemic and diet-induced hyperlipidemic New Zealand rabbits; male Watanabe heritable hyperlipidemic rabbits; Oryctolagus cuniculus [Allegri 2004]
- strain ATCC 19213; Priestia megaterium [Bouknight 1975]
- BmKynu (B7XB98) (strain red blood); Bombyx mori [Meng 2009]
- kynU (P83788); Pseudomonas fluorescens [Momany 2004, Phillips 2019]
- kynU (P83788) (gene kynU); Pseudomonas fluorescens [Maitrani 2013, Phillips 2014]
- KYNU (Q16719); Homo sapiens [Lima 2007, Lima 2009, Maitrani 2013, Liu 2019]

Reaction and mechanism:
- L-kynurenine + H2O = anthranilate + L-alanine (catalytic reaction mechanism via several intermediates, e.g. external aldimine, quinonoid, ketimine, Gem-diolate, and enamine); Homo sapiens, Pseudomonas fluorescens [Maitrani 2013]
- L-kynurenine + H2O = anthranilate + L-alanine (the proposed mechanism of the retro-Claisen reaction requires extensive acid/base catalysis, the phosphate of pyridoxal 5'-phosphate is an acid/base catalyst in the mechanism of Pseudomonas fluorescens kynureninase, Tyr226 hydrogen bonds to the phosphate of the pyridoxal 5'-phosphate cofactor. Tyr226 mediates proton transfer between the substrate and the phosphate, which accelerates formation of external aldimine and gem-diol intermediates, catalytic reaction mechanism via several intermediates, e.g. external aldimine, quinonoid, ketimine, Gem-diolate, and enamine, overview); Pseudomonas fluorescens [Phillips 2014]

Natural substrates and products:
- 3-hydroxy-L-kynurenine + H2O -> 3-hydroxyanthranilate + L-Ala; Rattus norvegicus, Neurospora crassa, Sus scrofa, Aspergillus niger, Pseudomonas fluorescens, Penicillium roqueforti, Rhizopus stolonifer, Cavia porcellus, Mus musculus, Homo sapiens, Saccharomyces cerevisiae, Bos taurus, Canis lupus familiaris, Pseudomonas marginalis, Chondrichthyes, aves, Xanthomonas arboricola pv. pruni, Testudines, amphibia, Streptomyces parvulus, Suncus murinus, Oryctolagus cuniculus, Meriones unguiculatus [Stevens 1985, Jacoby 1953a, Jacoby 1953b, Knox 1952, Wiss 1956, Shetty 1975, Tanizawa 1976, Soda 1979, Tanizawa 1979c, Troost 1980, Palcic 1985, Shibata 1991, Okuno 1991, Fujigaki 1998, Koushik 1998, Drysdale 1998, Cyr 1999]
- 3-hydroxy-L-kynurenine + H2O -> 3-hydroxyanthranilate + L-alanine; Cavia porcellus, Mus musculus, Rattus norvegicus, Oryctolagus cuniculus, Homo sapiens, Pseudomonas fluorescens [Allegri 2003, Walsh 2003, Lima 2007, Maitrani 2013]
- 3-hydroxy-L-kynurenine + H2O -> 3-hydroxyanthranilate + L-alanine (L-tryptophan metabolism, biosynthesis of nicotinamide nucleotides); Homo sapiens [Walsh 2002]
- 3-hydroxy-L-kynurenine + H2O -> 3-hydroxyanthranilate + L-alanine (biosynthesis of NAD+); Homo sapiens, Pseudomonas fluorescens [Fitzgerald 2001]
- 5-hydroxy-L-kynurenine + H2O -> 5-hydroxyanthranilate + L-alanine; Pseudomonas fluorescens [Tanizawa 1979a]
- 5-methyl-L-kynurenine + H2O -> 5-methylanthranilate + L-alanine; Pseudomonas fluorescens [Tanizawa 1979a]
- kynurenine + H2O -> quinolinate; Rattus norvegicus [Carpenedo 1994]
- L-alanine + pyridoxal 5'-phosphate -> pyruvate + pyridoxamine 5'-phosphate; Pseudomonas fluorescens [Palcic 1985, Phillips 1998, Koushik 1998]
- L-kynurenine + H2O -> anthranilate + L-alanine; Rattus norvegicus, Neurospora crassa, Sus scrofa, Pseudomonas marginalis, Aspergillus niger, Pseudomonas fluorescens, Penicillium roqueforti, Rhizopus stolonifer, Cavia porcellus, Mus musculus, Homo sapiens, Saccharomyces cerevisiae, Bos taurus, Canis lupus familiaris, Chondrichthyes, aves, Xanthomonas arboricola pv. pruni, Testudines, amphibia, Streptomyces parvulus, Suncus murinus, Oryctolagus cuniculus, Meriones unguiculatus [Stevens 1985, Jacoby 1953a, Jacoby 1953b, Knox 1952, Wiss 1956, Moriguchi 1973b, Shetty 1975, Tanizawa 1976, Tanizawa 1979a, Tanizawa 1979b, Soda 1979, Tanizawa 1979c, Troost 1980, Bild 1984, Palcic 1985, Shibata 1991, Okuno 1991, Phillips 1991, Carpenedo 1994, Moroni 1996, Giordani 1996, Koushik 1997, Fujigaki 1998, Phillips 1998, Koushik 1998]
- L-kynurenine + H2O -> anthranilate + L-alanine; further papers [Drysdale 1998, Cyr 1999, Walsh 2002, Christensen 2007, Kumar 2010, Maitrani 2013, Phillips 2014, Phillips 2019]
- L-kynurenine + H2O -> anthranilate + L-alanine (L-tryptophan metabolism); Cavia porcellus, Mus musculus, Rattus norvegicus, Oryctolagus cuniculus, Pseudomonas fluorescens, Homo sapiens [Allegri 2003, Momany 2004, Gawandi 2004, Fitzgerald 2001, Walsh 2003]
- L-kynurenine + H2O -> anthranilate + L-alanine (the enzyme is involved in the catabolic pathway of L-tryptophan degradation, overview); Priestia megaterium [Bouknight 1975]

Substrates and products:
- for the bacterial enzyme, 3-methyl-, 3-halo- and 3,5-dihalokynurenines are much poorer substrates, while 3-fluoro, 5-bromo, and 5-chlorokynurenine have kcat and kcat/Km values comparable to that of its physiological substrate, L-kynurenine. 5-Bromo and 5-chloro-L-kynurenine are good substrates for the bacterial enzyme, indicating that the enzyme has space for substituents in the active site near C-5. The increased activity of the 5-halokynurenines may be due to van der Waals contacts or hydrophobic effects. The bacterial kynureninase cleaves L-kynurenine more rapidly than 3-hydroxy-L-kynurenine, substrate synthesis and specificity, overview; Pseudomonas fluorescens [Maitrani 2013]
- for the human enzyme, 3- and 5-substituted kynurenines have kcat and kcat/Km values higher than L-kynurenine, but less than that of the physiological substrate, 3-hydroxykynurenine. 3,5-Dibromo- and 5-bromo-3-chlorokynurenine have kcat and kcat/Km values close to that of 3-hydroxykynurenine with human kynureninase. The effects of the 3-halo substituents on the reactivity with human kynureninase may be due to electronic effects and/or halogen bonding. 5-Bromo and 5-chloro-L-kynurenine are good substrates the human enzyme, indicating that the enzyme has space for substituents in the active site near C-5. The increased activity of the 5-halokynurenines may be due to van der Waals contacts or hydrophobic effects. The mammalian kynureninase cleaves 3-hydroxy-L-kynurenine more rapidly than L-kynurenine, substrate synthesis and specificity, overview; Homo sapiens [Maitrani 2013]
- (2S)-2-amino-4-oxo-4-phenylbutanoic acid + H2O -> benzoate + L-alanine (the rate-determining step is Cbeta-Cgamma bond cleavage); Pseudomonas fluorescens [Gawandi 2004]
- (2S,3S)-erythro-beta-methyl-L-kynurenine -> ?; Pseudomonas fluorescens [Cyr 1999]
- (4R)-5-bromodihydro-L-kynurenine + H2O -> ? + L-alanine (slow substrate, no activity with (4S)-5-bromodihydro-L-kynurenine); Pseudomonas fluorescens [Heiss 2003]
- (4R)-dihydro-L-kynurenine + H2O -> 2-aminobenzaldehyde + L-alanine; Pseudomonas fluorescens [Phillips 1991, Cyr 1999]
- (alphaS,4R)-dihydrokynurenine + H2O -> ? (the (alphaS,4R) diastereomer is a slow substrate for a retro-aldol reaction, and the (alphaS,4S) isomer is a potent competitive inhibitor, proposed mechanism for reaction of dihydrokynurenine); Pseudomonas fluorescens [Phillips 2014]
- 2-amino-4-(2-chlorophenyl)-4-oxobutanoic acid + H2O -> ?; Pseudomonas fluorescens [Kumar 2010]
- 2-amino-4-(2-methoxyphenyl)-4-oxobutanoic acid + H2O -> ?; Pseudomonas fluorescens [Kumar 2010]
- 2-amino-4-(4-methoxyphenyl)-4-oxobutanoic acid + H2O -> ?; Pseudomonas fluorescens [Kumar 2010]
- 2-fluorobenzoyl-DL-alanine + H2O -> 2-fluorobenzoate + beta-alanine; Pseudomonas fluorescens [Kumar 2010]
- 3,5-dibromo-L-kynurenine + H2O -> 3,5-dibromoanthranilate + DL-kynurenine; Homo sapiens, Pseudomonas fluorescens [Maitrani 2013]
- 3-bromo-L-kynurenine + H2O -> 3-bromoanthranilate + L-alanine; Pseudomonas fluorescens, Homo sapiens [Heiss 2003, Maitrani 2013]
- 3-chloro-DL-kynurenine + H2O -> 3-chloroanthranilate + DL-alanine; Homo sapiens, Pseudomonas fluorescens [Maitrani 2013]
- 3-fluoro-DL-kynurenine + H2O -> 3-fluoroanthranilate + DL-alanine; Homo sapiens, Pseudomonas fluorescens [Maitrani 2013]
- 3-hydroxy-DL-kynurenine + H2O -> 3-hydroxyanthranilate + DL-alanine; Homo sapiens [Lima 2007]
- 3-hydroxy-L-kynurenine + H2O -> 3-hydroxyanthranilate + L-alanine; Rattus norvegicus, Neurospora crassa, Sus scrofa, Aspergillus niger, Pseudomonas fluorescens, Penicillium roqueforti, Rhizopus stolonifer, Cavia porcellus, Mus musculus, Homo sapiens, Saccharomyces cerevisiae, Bos taurus, Canis lupus familiaris, Pseudomonas marginalis, Chondrichthyes, aves, Xanthomonas arboricola pv. pruni, Testudines, amphibia, Streptomyces parvulus, Suncus murinus, Oryctolagus cuniculus, Meriones unguiculatus, Bombyx mori [Stevens 1985, Jacoby 1953a, Jacoby 1953b, Knox 1952, Wiss 1956, Shetty 1975, Tanizawa 1976, Soda 1979, Tanizawa 1979c, Troost 1980, Palcic 1985, Shibata 1991, Okuno 1991, Fujigaki 1998, Koushik 1998, Drysdale 1998, Cyr 1999, Fitzgerald 2001, Walsh 2002, Meng 2009, Feng 2012, Maitrani 2013]
- 3-hydroxy-L-kynurenine + H2O -> 3-hydroxyanthranilate + L-alanine (preferred substrate); Homo sapiens [Lima 2009]
- 3-hydroxy-L-kynurenine + H2O -> 3-hydroxyanthranilate + L-alanine (the hydroxyl group at the 3-position thus appears to be an important recognition element); Homo sapiens [Walsh 2003]
- 3-methyl-DL-kynurenine + H2O -> 3-methylanthranilate + DL-alanine; Homo sapiens, Pseudomonas fluorescens [Maitrani 2013]
- 4-fluoro-L-kynurenine + H2O -> 4-fluoroanthranilate + L-alanine; Pseudomonas fluorescens [Tanizawa 1979a]
- 5-bromo-3-chloro-DL-kynurenine + H2O -> 5-bromo-3-chloroanthranilate + DL-alanine; Homo sapiens, Pseudomonas fluorescens [Maitrani 2013]
- 5-bromo-L-kynurenine + H2O -> 5-bromoanthranilate + L-alanine; Pseudomonas fluorescens, Homo sapiens [Heiss 2003, Maitrani 2013]
- 5-chloro-L-kynurenine + H2O -> 5-chloroanthranilate + L-alanine; Homo sapiens, Pseudomonas fluorescens [Maitrani 2013]
- 5-fluoro-L-kynurenine + H2O -> 5-fluoroanthranilate + L-alanine; Pseudomonas fluorescens [Tanizawa 1979a]
- beta-(4-chlorobenzoyl)-DL-alanine + H2O -> 4-chlorobenzoate + beta-alanine; Pseudomonas fluorescens [Kumar 2010]
- beta-(4-methylbenzoyl)-DL-alanine + H2O -> 4-methylbenzoate + beta-alanine; Pseudomonas fluorescens [Kumar 2010]
- beta-(4-trifluoromethylbenzoyl)-DL-alanine + H2O -> 4-trifluoromethylbenzoate + beta-alanine; Pseudomonas fluorescens [Kumar 2010]
- beta-benzoyl-DL-alanine + H2O -> benzoate + DL-alanine; Pseudomonas fluorescens [Tanizawa 1979a]
- beta-benzoyl-L-alanine + H2O -> benzoate + L-alanine; Pseudomonas fluorescens [Gawandi 2004, Phillips 2019]
- beta-benzoyl-L-alanine + H2O -> benzoate + L-alanine (good substrate); Pseudomonas fluorescens [Kumar 2010]
- beta-benzoyl-L-kynurenine + H2O -> ?; Pseudomonas fluorescens [Tanizawa 1979a]
- beta-chloro-L-alanine + H2O -> ?; Pseudomonas marginalis [Kishore 1984]
- gamma-(o-aminophenyl)-L-homoserine + H2O -> L-alanine + o-aminobenzaldehyde; Pseudomonas fluorescens [Tanizawa 1979a]
- kynurenine + H2O -> excitotoxin quinolinate; Rattus norvegicus [Carpenedo 1994]
- L-kynurenine + benzaldehyde -> (2S,4R)-2-amino-4-hydroxy-4-phenylbutanoic acid + ?; Pseudomonas fluorescens [Phillips 1991]
- L-kynurenine + H2O -> anthranilate + L-alanine; Sus scrofa, Pseudomonas fluorescens, Homo sapiens, Rattus norvegicus, Priestia megaterium, Bombyx mori [Tanizawa 1979d, Gawandi 2004, Fitzgerald 2001, Walsh 2003, Heiss 2003, Bouknight 1975, Lima 2007, Meng 2009, Lima 2009, Feng 2012, Maitrani 2013]
- L-kynurenine + H2O -> anthranilate + L-alanine (the enzyme catalyzes the hydrolytic Cbeta-Cgamma cleavage of L-kynurenine to alanine and anthranilic acid catalyzing a retro-Claisen reaction); Pseudomonas fluorescens [Phillips 2014]
- L-kynurenine + H2O -> anthranilate + L-alanine (the rate-determining step is to be deprotonation of the pyruvate-ketimine intermediate); Pseudomonas fluorescens [Gawandi 2004]
- L-ornithine + H2O -> ?; Neurospora crassa [Tanizawa 1979b]
- N-formyl-L-kynurenine + H2O -> N-formylanthranilate + L-alanine; Neurospora crassa, Pseudomonas fluorescens, Pseudomonas marginalis [Jacoby 1953a, Jacoby 1953b, Tanizawa 1979a, Soda 1979, Palcic 1985]
- O-benzoyl-L-serine + H2O -> benzoate + pyruvate + ammonium; Pseudomonas fluorescens [Phillips 2019]
- O-benzoyl-L-serine + H2O -> benzoate + pyruvate + ammonium (O-benzoyl-L-serine is an alternate substrate for kynureninase, which undergoes a normal beta-elimination reaction, proposed mechanism for reaction of O-benzoyl-L-serine, overview); Pseudomonas fluorescens [Phillips 2014]

Cofactors:
- pyridoxal 5'-phosphate; Rattus norvegicus, Neurospora crassa, Sus scrofa, Pseudomonas marginalis, Pseudomonas fluorescens, Homo sapiens [Stevens 1985, Jacoby 1953b, Knox 1952, Wiss 1956, Moriguchi 1973b, Tanizawa 1979a, Soda 1979, Kishore 1984, Palcic 1985, Shibata 1991, Phillips 1991, Phillips 1998, Koushik 1998, Momany 2004, Gawandi 2004, Fitzgerald 2001, Walsh 2003, Walsh 2002, Lima 2007, Feng 2012]
- pyridoxal 5'-phosphate (activity depends on); Pseudomonas fluorescens [Phillips 2019]
- pyridoxal 5'-phosphate (dependent on); Homo sapiens, Pseudomonas fluorescens [Lima 2009, Kumar 2010, Maitrani 2013]
- pyridoxal 5'-phosphate (the phosphate of pyridoxal 5'-phosphate is an acid/base catalyst in the mechanism of kynureninase. Tyr226 hydrogen bonds to the phosphate of the pyridoxal 5'-phosphate cofactor); Pseudomonas fluorescens [Phillips 2014]
- vitamin B6; Sus scrofa [Wiss 1956]

Metals and ions:
- Ca2+; Neurospora crassa [Jacoby 1953b]
- Mg2+; Neurospora crassa [Jacoby 1953b, Soda 1979]

Activators (+):
- kynurenine induces both tryptophan oxygenase and kynureninase of the catabolic pathway of L-tryptophan degradation; Priestia megaterium [Bouknight 1975]
- pyridoxal 5'-phosphate; Pseudomonas marginalis, Sus scrofa [Moriguchi 1973a, Tanizawa 1979b]
- pyridoxal 5'-phosphate (in the presence of pyruvate); Neurospora crassa [Tanizawa 1979b]
- pyridoxamine phosphate (in the presence of pyruvate); Neurospora crassa [Tanizawa 1979b]

Inhibitors (-):
- catabolite repression of the pathway by glucose and glutamate, arginine does not cause repression; Priestia megaterium [Bouknight 1975]
- lanthellamide does not inhibit the enzyme at concentrations up to 0.0625 mM; Rattus norvegicus [Feng 2012]
- not inhibited by DL-4-(ethylsulfonyl)benzoylalanine and its active enatiomer (S)-4-(ethylsulfonyl)benzoylalanine; Rattus norvegicus [Pellicciari 2006]
- (2S)-2-amino-4-oxo-4-phenylbutanoic acid (competitive inhibitor of the reaction of L-kynurenine with the enzyme); Pseudomonas fluorescens [Gawandi 2004]
- (4R)-5-bromodihydro-L-kynurenine; Pseudomonas fluorescens [Heiss 2003]
- (4S)-5-bromodihydro-L-kynurenine; Pseudomonas fluorescens [Heiss 2003]
- (4S)-dihydro-L-kynurenine; Pseudomonas fluorescens [Cyr 1999]
- (4S)-dihydro-L-kynurenine (competitive inhibitor); Pseudomonas fluorescens [Koushik 1998]
- (alphaS,4S)-dihydrokynurenine (the (alphaS,4R) diastereomer is a slow substrate for a retro-aldol reaction, and the (alphaS,4S) isomer is a potent competitive inhibitor, proposed mechanism for reaction of dihydrokynurenine); Pseudomonas fluorescens [Phillips 2014]
- (S)-(2-amino-4-bromophenyl)-L-cysteine S,S-dioxide (competitive inhibition); Pseudomonas fluorescens [Heiss 2003]
- (S)-(2-amino-5-bromophenyl)-L-cysteine S,S-dioxide (competitive inhibition); Pseudomonas fluorescens [Heiss 2003]
- (S)-(2-aminophenyl)-L-cysteine S,S-dioxide; Pseudomonas fluorescens [Heiss 2003]
- 2-amino-(4-oxo-4-naphthyl)-butyric acid (competitive inhibition, reversible inhibition by dilution); Homo sapiens, Pseudomonas fluorescens [Fitzgerald 2001]
- 2-amino-3-fluoro-S-phenyl cysteine S,S-dioxide; Rattus norvegicus [Drysdale 1998]
- 2-amino-3-methoxy-S-phenyl cysteine S,S-dioxide; Rattus norvegicus [Drysdale 1998]
- 2-amino-4-[3'-hydroxyphenyl]-4-hydroxybutanoic acid (most potent inhibitor); Homo sapiens [Lima 2009]
- 2-amino-5-methyl-S-phenyl cysteine S,S-dioxide; Rattus norvegicus [Drysdale 1998]
- 2-amino-S-phenyl cysteine S,S-dioxide; Rattus norvegicus [Drysdale 1998]
- 3,5-dihydroxydeaminokynurenine; Homo sapiens [Walsh 2003]
- 3,7-dihydroxy-deamino-DL-kynurenine (mixed inhibition); Homo sapiens [Walsh 2002]
- 3-guanidino-L-alanine (0.001 mM in 0.2 mM Tris-HCl buffer); Pseudomonas marginalis [Moriguchi 1973a]
- 3-hydroxy-DL-kynurenine; Neurospora crassa [Jacoby 1953b]
- 3-Hydroxyanthranilate (0.001 mM in 0.06 mM Tris-HCl buffer); Sus scrofa [Tanizawa 1979b]
- 3-hydroxydeaminokynurenine (competitive and non competitive inhibition); Homo sapiens, Pseudomonas fluorescens, Rattus norvegicus [Walsh 2003]
- 3-hydroxyhippurate; Pseudomonas fluorescens [Phillips 2019]
- 3-hydroxyhippuric acid (a competitive inhibitor); Pseudomonas fluorescens [Phillips 2014]
- 3-hydroxyhippuric acid (competitive inhibitor of kynureninase); Homo sapiens [Lima 2009]
- 3-methoxydeaminokynurenine (competitive and non competitive inhibition); Homo sapiens, Pseudomonas fluorescens, Rattus norvegicus [Walsh 2003]
- 5-bromodihydrokynurenine (a potent transition-state analogue inhibitor); Pseudomonas fluorescens [Phillips 2014]
- amino-(1-oxo-1,2,3,4-tetrahydro-2-naphthalenyl)-acetic acid (competitive inhibition, reversible inhibition by dilution); Homo sapiens, Pseudomonas fluorescens [Fitzgerald 2001]
- amino-(1-oxo-2,3-dihydro-1H-inden-2-yl)-acetic acid (competitive inhibition, reversible inhibition by dilution); Homo sapiens, Pseudomonas fluorescens [Fitzgerald 2001]
- amino-(4-oxo-3,4-dihydro-2H-chromen-3-yl)-acetic acid (competitive inhibition, reversible inhibition by dilution); Homo sapiens, Pseudomonas fluorescens [Fitzgerald 2001]
- anthranilic acid; Neurospora crassa, Pseudomonas fluorescens [Tanizawa 1979b, Koushik 1998]
- anthranilic acid (1 mM); Pseudomonas fluorescens [Tanizawa 1979a]
- benzaldehyde; Pseudomonas fluorescens [Phillips 1998]
- benzaldehyde (1 mM); Pseudomonas fluorescens [Tanizawa 1979a]
- benzoylalanine; Rattus norvegicus [Moroni 1996, Giordani 1996]
- beta-Alanine (competitive inhibition, 10 mM); Neurospora crassa [Jacoby 1953a]
- beta-benzoyl-L-alanine (competitive inhibition, at 25ºC, pH 7.8); Pseudomonas fluorescens [Gawandi 2004]
- beta-chloro-L-alanine (irreversible inhibition); Homo sapiens, Pseudomonas fluorescens [Fitzgerald 2001]
- cadaverine; Neurospora crassa [Soda 1979]
- cadaverine (competitive inhibition, 10 mM); Neurospora crassa [Jacoby 1953a]
- D-alanine (competitive inhibition, 10 mM); Neurospora crassa [Jacoby 1953a]
- D-cycloserine; Sus scrofa [Tanizawa 1979d]
- D-cycloserine (1 mM); Pseudomonas marginalis [Moriguchi 1973b]
- D-kynurenine; Homo sapiens [Walsh 2003]
- D-kynurenine (mixed inhibition); Homo sapiens [Walsh 2002]
- D-penicillamine; Sus scrofa [Tanizawa 1979d]
- D-penicillamine (1 mM); Pseudomonas marginalis [Moriguchi 1973b]
- D-serine (competitive inhibition, 10 mM); Neurospora crassa [Jacoby 1953a]
- deaminokynurenine (competitive and non competitive inhibition); Pseudomonas fluorescens [Walsh 2003]
- delta-N-acetyl-L-ornithine; Neurospora crassa, Pseudomonas marginalis [Soda 1979]
- delta-N-acetyl-L-ornithine (0.001 mM in 0.06 mM Tris-HCl buffer); Neurospora crassa [Tanizawa 1979b]
- dihydro-L-kynurenine; Pseudomonas fluorescens [Heiss 2003]
- DL-5-chloro-kynurenine (substantially inhibits); Rattus norvegicus [Pellicciari 2006]
- DL-allothreonine (competitive inhibition, 10 mM); Neurospora crassa [Jacoby 1953a]
- DL-alpha-aminobutyric acid (competitive inhibition, 10 mM); Neurospora crassa [Jacoby 1953a]
- DL-dihydroxyphenylalanine; Neurospora crassa [Soda 1979]
- DL-dihydroxyphenylalanine (competitive inhibition, 5 mM); Neurospora crassa [Jacoby 1953a]
- DL-homoserine (competitive inhibition, 10 mM); Neurospora crassa [Jacoby 1953a]
- DL-methionine (competitive inhibition, 40 mM); Neurospora crassa [Jacoby 1953a]
- DL-Ornithine (competitive inhibition, 10 mM); Neurospora crassa [Jacoby 1953a]
- HgCl2; Neurospora crassa, Pseudomonas marginalis, Sus scrofa [Tanizawa 1976, Soda 1979, Tanizawa 1979d]
- HgCl2 (1 mM); Pseudomonas marginalis [Moriguchi 1973b]
- iodoacetate (0.5 mM); Sus scrofa [Tanizawa 1979d]
- KCN; Sus scrofa [Tanizawa 1979d]
- KCN (1 mM); Neurospora crassa, Pseudomonas marginalis [Jacoby 1953b, Moriguchi 1973b]
- Kynurenate; Neurospora crassa [Tanizawa 1979b]
- Kynurenate (0.001 mM in 0.06 mM Tris-HCl buffer); Sus scrofa [Tanizawa 1979b]
- kynurenine; Neurospora crassa [Jacoby 1953a, Jacoby 1953b]
- L-5-chloro-kynurenine (substantially inhibits); Rattus norvegicus [Pellicciari 2006]
- L-alanine; Pseudomonas marginalis, Neurospora crassa [Moriguchi 1973a, Tanizawa 1979b]
- L-alanine (competitive inhibition, 40 mM); Neurospora crassa [Jacoby 1953a]
- L-arginine (competitive inhibition, 10 mM); Neurospora crassa [Jacoby 1953a]
- L-asparagine (competitive inhibition, 10 mM); Neurospora crassa [Jacoby 1953a]
- L-aspartic acid (competitive inhibition, 10 mM); Neurospora crassa [Jacoby 1953a]
- L-cysteine (competitive inhibition, 10 mM); Neurospora crassa [Jacoby 1953a]
- L-Glutamic acid (competitive inhibition, 10 mM); Neurospora crassa [Jacoby 1953a]
- L-glutamine (competitive inhibition, 10 mM); Neurospora crassa [Jacoby 1953a]
- L-histidine (competitive inhibition, 10 mM); Neurospora crassa [Jacoby 1953a]
- L-kynurenine; Homo sapiens [Walsh 2003]
- L-kynurenine (competitive inhibition, at low substrate concentrations; non-competitive inhibition, at higher levels of substrate); Homo sapiens [Walsh 2002]
- L-lysine; Neurospora crassa [Tanizawa 1979b, Soda 1979]
- L-lysine (competitive inhibition, 10 mM); Neurospora crassa [Jacoby 1953a]
- L-ornithine; Neurospora crassa, Pseudomonas marginalis [Tanizawa 1979b, Soda 1979]
- L-ornithine (0.001 mM in 0.2 mM Tris-HCl buffer); Pseudomonas marginalis [Moriguchi 1973a]
- L-Penicillamine; Sus scrofa [Tanizawa 1979d]
- L-serine (competitive inhibition, 10 mM); Neurospora crassa [Jacoby 1953a]
- L-threonine (competitive inhibition, 10 mM); Neurospora crassa [Jacoby 1953a]
- L-tryptophan (competitive inhibition, 10 mM); Neurospora crassa [Jacoby 1953a]
- lanthellamide (about 60% residual activity at 1 mM, about 80% residual activity at 0.5 mM, slight inhibition at 0.125 mM); Rattus norvegicus [Feng 2012]
- m-nitrobenzoylalanine; Rattus norvegicus [Carpenedo 1994, Moroni 1996]
- N'-formyl-L-kynurenine; Neurospora crassa [Jacoby 1953b]
- N-ethylmaleimide (1 mM); Sus scrofa [Tanizawa 1979d]
- NaHSO3 (1 mM); Neurospora crassa [Jacoby 1953b]
- NH2OH; Pseudomonas marginalis, Neurospora crassa, Sus scrofa [Moriguchi 1973b, Tanizawa 1976, Soda 1979, Tanizawa 1979d]
- NH2OH (0.1 mM); Neurospora crassa [Jacoby 1953b]
- nicotinylalanine; Rattus norvegicus [Carpenedo 1994, Moroni 1996]
- nicotinylalanine (1 mM); Rattus norvegicus [Giordani 1996]
- o-aminoacetophenone; Pseudomonas fluorescens [Phillips 1998]
- o-aminoacetophenone (1 mM); Pseudomonas fluorescens [Tanizawa 1979a]
- o-aminobenzaldehyde; Pseudomonas fluorescens [Phillips 1998]
- o-aminobenzaldehyde (0.1 mM); Pseudomonas fluorescens [Tanizawa 1979a]
- o-bromobenzoylalanine; Rattus norvegicus [Giordani 1996]
- o-ethoxybenzoylalanine; Rattus norvegicus [Giordani 1996]
- o-fluorobenzoylalanine; Rattus norvegicus [Giordani 1996]
- o-methoxybenzoylalanine; Rattus norvegicus [Moroni 1996, Giordani 1996]
- o-methylbenzoylalanine; Rattus norvegicus [Giordani 1996]
- o-nitrobenzaldehyde; Pseudomonas fluorescens [Phillips 1998]
- o-nitrobenzaldehyde (1 mM); Pseudomonas fluorescens [Tanizawa 1979a]
- o-trifluoromethylbenzoylalanine; Rattus norvegicus [Giordani 1996]
- p-chloromercuribenzoate; Neurospora crassa, Pseudomonas marginalis, Sus scrofa [Tanizawa 1976, Soda 1979, Tanizawa 1979d]
- p-chloromercuribenzoate (0.5 mM); Pseudomonas marginalis [Moriguchi 1973b]
- p-hydroxyphenylpyruvate (5 mM); Rattus norvegicus [Shibata 1991]
- phenylhydrazine-HCl; Neurospora crassa, Pseudomonas marginalis, Sus scrofa [Tanizawa 1976, Soda 1979, Tanizawa 1979d]
- phenylhydrazine-HCl (1 mM); Pseudomonas marginalis [Moriguchi 1973b]
- phenylpyruvate (1 mM); Rattus norvegicus [Shibata 1991]
- putrescine; Neurospora crassa [Soda 1979]
- putrescine (competitive inhibition, 10 mM); Neurospora crassa [Jacoby 1953a]
- pyridoxal 5'-phosphate; Neurospora crassa [Jacoby 1953a, Soda 1979]
- quinaldinate; Neurospora crassa [Tanizawa 1979b]
- quinaldinate (0.001 mM in 0.06 mM Tris-HCl buffer); Sus scrofa [Tanizawa 1979b]
- S-(2-aminophenyl)-L-cysteine dioxide; Pseudomonas fluorescens [Phillips 2014]
- S-(2-aminophenyl)-L-cysteine S,S-dioxide; Pseudomonas fluorescens [Koushik 1998, Cyr 1999]
- S-(2-aminophenyl)-L-cysteine S,S-dioxide (potent competitive inhibitor); Pseudomonas fluorescens [Phillips 2019]
- S-(2-aminophenyl)-L-cysteine S,S-dioxide (transition state analogue); Pseudomonas fluorescens [Phillips 1998]
- S-(beta-aminoethyl)-L-cysteine (0.001 mM in 0.06 mM Tris-HCl buffer); Neurospora crassa [Tanizawa 1979b]
- Semicarbazide; Neurospora crassa, Sus scrofa [Tanizawa 1976, Tanizawa 1979d]

References:
[Stevens 1985] Stevens, J.L. Isolation and characterization of a rat liver enzyme with both cysteine conjugate beta-lyase and kynureninase activity (1985), J. Biol. Chem., 260, 7945-7950.
[Jacoby 1953a] Jacoby, W.B.; Bonner, D.M. Kynureninase from Neurospora: Interaction of enzyme with substrates, coenzyme, and amines (1953), J. Biol. Chem., 205, 709-715.
[Jacoby 1953b] Jacoby, W.B.; Bonner, D.M. Kynureninase from Neurospora: Purification and properties (1953), J. Biol. Chem., 205, 699-707.
[Knox 1952] Knox, W.E. The relation of liver kynureninase to tryptophan metabolism in pyridoxine deficiency (1952), Biochem. J., 53, 379-385.
[Wiss 1956] Wiss, O.; Weber, F. Die Reindarstellung der Kynureninase (1956), Hoppe-Seyler's Z. Physiol. Chem., 304, 232-240.
[Moriguchi 1973a] Moriguchi, M.; Soda, K. Transamination reaction catalyzed by kynureninase and control of the enzyme activity (1973), Biochemistry, 12, 1974-2980.
[Moriguchi 1973b] Moriguchi, M.; Yamamoto, T.; Soda, K. Properties of crystalline Kynureninase from Pseudomonas marginalis (1973), Biochemistry, 12, 2969-2974.
[Shetty 1975] Shetty, A.S.; Gaertner, F.H. Kynureninase-type enzymes of Penicillium roqueforti, Aspergillus niger, Rhizopus stolonifer, and Pseudomonas fluorescens: Further evidence for distinct kynureninase and hydroxykynureninase activities (1975), J. Bacteriol., 122, 235-244.
[Tanizawa 1976] Tanizawa, K.; Yamamoto, T.; Soda, K. Crystalline inducible kynureninase of Neurospora crassa (1976), FEBS Lett., 70, 235-238.
[Tanizawa 1979a] Tanizawa, K.; Soda, K. The mechanism of kynurenine hydrolysis catalyzed by kynureninase (1979), J. Biochem., 86, 1199-1209.
[Tanizawa 1979b] Tanizawa, K.; Soda, K. Inducible and constitutive kynureninases. Control of the inducible enzyme activity by transamination and inhibition of the constitutive enzyme by 3-hydroxyanthranilate (1979), J. Biochem., 86, 499-508.
[Soda 1979] Soda, K.; Tanizawa, K. Kynureninases: Enzymological properties and regulation mechanism (1979), Adv. Enzymol. Relat. Areas Mol. Biol., 49, 1-40.
[Tanizawa 1979c] Tanizawa, K.; Soda, K. Comparison of inducible and constitutive kynureninases of Neurospora crassa (1979), J. Biochem., 85, 1367-1375.
[Tanizawa 1979d] Tanizawa, K.; Soda, K. Purification and properties of pig liver kynureninase (1979), J. Biochem., 85, 901-906.
[Takeuchi 1980] Takeuchi, F.; Otsuka, H.; Shibata, Y. Purification and properties of kynureninase from rat liver (1980), J. Biochem., 88, 987-994.
[Troost 1980] Troost, T.; Hitchcock, M.J.M.; Katz, E. Distinct kynureninase and hydroxykynureninase enzymes in an actinomycin-producing strain of Streptomyces parvulus (1980), Biochim. Biophys. Acta, 612, 97-106.
[Bild 1984] Bild, G.S.; Morris, J.C. Detection of beta-carbanion formation during kynurenine hydrolysis catalyzed by Pseudomonas marginalis kynureninase (1984), Arch. Biochem. Biophys., 235, 41-47.
[Kishore 1984] Kishore, G.M. Mechanism-based inactivation of bacterial kynureninase by beta-substituted amino acids (1984), J. Biol. Chem., 259, 10669-10674.
[Palcic 1985] Palcic, M.M.; Antoun, M.; Tanizawa, K.; Soda, K.; Floss, H.G. Stereochemistry of the kynureninase reaction (1985), J. Biol. Chem., 260, 5248-5251.
[Shibata 1991] Shibata, Y.; Takeuchi, F.; Tsubouchi, R.; Haneda, M.; Ohta, T.; Nakatsuka, M.; Nisimoto, Y.; Tamai, T.; Nomura, S.; Fujimoto, H.; Sakata, M.; Maesaki, T.; Goda, K. On kynureninase activity (1991), Adv. Exp. Med. Biol., 294, 523-526.
[Okuno 1991] Okuno, E.; Kido, R. Kynureninase and kynurenine 3-hydroxylase in mammalian tissues (1991), Adv. Exp. Med. Biol., 294, 167-176.
[Phillips 1991] Phillips, R.S.; Dua, R.K. Stereochemistry and mechanism of aldol reactions catalyzed by kynureninase (1991), J. Am. Chem. Soc., 113, 7385-7388.
[Carpenedo 1994] Carpenedo, R.; Chiarugi, A.; Russi, P.; Lombardi, G.; Carlำ, V.; Pellicciari, R.; Mattoli, L.; Moroni, F. Inhibitors of kynurenine hydroxylase and kynureninase increase cerebral formation of kynurenate and have sedative and anticonvulsant activities (1994), Neuroscience, 61, 237-244.
[Moroni 1996] Moroni, F.; Carpenedo, R.; Chiarugi, A. Kynurenine hydroxylase and kynureninase inhibitors as tools to study the role of kynurenine metabolites in the central nervous system (1996), Adv. Exp. Med. Biol., 398, 203-210.
[Giordani 1996] Giordani, A.; Corti, L.; Cini, M.; Marconi, M.; Pillan, A.; Ferrario, R.; Schwarcz, R.; Guidetti, P.; Speciale, C.; Varasi, M. Benzoylalanine analogues as inhibitors of rat brain kynureninase and kynurenine 3-hydroxylase (1996), Adv. Exp. Med. Biol., 398, 499-505.
[Koushik 1997] Koushik, S.V.; Sundararaju, B.; McGraw, R.A.; Phillips, R.S. Cloning, sequence, and expression of kynureninase from Pseudomonas fluorescens (1997), Arch. Biochem. Biophys., 34, 301-308.
[Fujigaki 1998] Fujigaki, S.; Saito, K.; Takemura, M.; Fujii, H.; Wada, H.; Noma, A.; Seishima, M. Species differences in L-tryptophan-kynurenine pathway metabolism: quantification of anthranilic acid and its related enzymes (1998), Arch. Biochem. Biophys., 358, 329-335.
[Phillips 1998] Phillips, R.S.; Sundararaju, B.; Koushik, S.V. The catalytic mechanism of kynureninase from Pseudomonas fluorescens: Evidence for transient quinonoid and ketimine intermediates from rapid-scanning stopped-flow spectrophotometry (1998), Biochemistry, 37, 8783-8789.
[Koushik 1998] Koushik, S.V.; Moore III, J.A.; Sundararaju, B.; Phillips, R.S. The catalytic mechanism of kynureninase from Pseudomonas fluorescens: Insights from the effects of pH and isotopic substitution on steady-state and pre-steady-state kinetics (1998), Biochemistry, 37, 1376-1382.
[Drysdale 1998] Drysdale, M.J.; Reinhard, J.F. S-aryl cysteine S,S-dioxides as inhibitors of mammalian kynureninase (1998), Bioorg. Med. Chem. Lett., 8, 133-138.
[Cyr 1999] Cyr, L.V.; Newton, M.G.; Phillips, R.S Stereospecificity of Pseudomonas fluorescens kynureninase for diastereomers of beta-methylkynurenine (1999), Bioorg. Med. Chem., 7, 1497-1503.
[Allegri 2003] Allegri, G.; Bertazzo, A.; Biasiolo, M.; Costa, C.V.; Ragazzi, E. Kynurenine pathway enzymes in different species of animals (2003), Adv. Exp. Med. Biol., 527, 455-463.
[Momany 2004] Momany, C.; Levdikov, V.; Blagova, L.; Lima, S.; Phillips, R.S. Three-dimensional structure of kynureninase from Pseudomonas fluorescens (2004), Biochemistry, 43, 1193-1203.
[Gawandi 2004] Gawandi, V.B.; Liskey, D.; Lima, S.; Phillips, R.S. Reaction of Pseudomonas fluorescens kynureninase with beta-benzoyl-L-alanine: Detection of a new reaction intermediate and a change in rate-determining step (2004), Biochemistry, 43, 3230-3237.
[Fitzgerald 2001] Fitzgerald, D.H.; Muirhead, K.M.; Botting, N.P. A comparative study on the inhibition of human and bacterial kynureninase by novel bicyclic kynurenine analogues (2001), Bioorg. Med. Chem., 9, 983-989.
[Walsh 2003] Walsh, H.A.; O'Shea, K.C.; Botting, N.P. Comparative inhibition by substrate analogues 3-methoxy- and 3-hydroxydesaminokynurenine and an improved 3 step purification of recombinant human kynureninase (2003), BMC Biochem., 4, 13.
[Walsh 2002] Walsh, H.A.; Botting, N.P. Purification and biochemical characterization of some of the properties of recombinant human kynureninase (2002), Eur. J. Biochem., 269, 2069-2074.
[Heiss 2003] Heiss, C.; Anderson, J.; Phillips, R.S. Differential effects of bromination on substrates and inhibitors of kynureninase from Pseudomonas fluorescens (2003), Org. Biomol. Chem., 1, 288-295.
[Pellicciari 2006] Pellicciari, R.; Rizzo, R.C.; Costantino, G.; Marinozzi, M.; Amori, L.; Guidetti, P.; Wu, H.; Schwarcz, R. Modulators of the kynurenine pathway of tryptophan metabolism: synthesis and preliminary biological evaluation of (S)-4-(ethylsulfonyl)benzoylalanine, a potent and selective kynurenine aminotransferase II (KAT II) inhibitor (2006), ChemMedChem, 1, 528-531.
[Allegri 2004] Allegri, G.; Ragazzi, E.; Costa, C.V.; Caparrotta, L.; Biasiolo, M.; Comai, S.; Bertazzo, A. Tryptophan metabolism along the kynurenine pathway in diet-induced and genetic hypercholesterolemic rabbits (2004), Clin. Chim. Acta, 350, 41-49.
[Comai 2005] Comai, S.; Costa, C.V.; Ragazzi, E.; Bertazzo, A.; Allegri, G. The effect of age on the enzyme activities of tryptophan metabolism along the kynurenine pathway in rats (2005), Clin. Chim. Acta, 360, 67-80.
[Li 2005] Li, Y.; Wexler, M.; Richardson, D.J.; Bond, P.L.; Johnston, A.W. Screening a wide host-range, waste-water metagenomic library in tryptophan auxotrophs of Rhizobium leguminosarum and of Escherichia coli reveals different classes of cloned trp genes (2005), Environ. Microbiol., 7, 1927-1936.
[Bouknight 1975] Bouknight, R.R.; Sadoff, H.L. Tryptophan catabolism in Bacillus megaterium (1975), J. Bacteriol., 121, 70-76.
[Lima 2007] Lima, S.; Khristoforov, R.; Momany, C.; Phillips, R.S. Crystal structure of Homo sapiens kynureninase (2007), Biochemistry, 46, 2735-2744.
[Christensen 2007] Christensen, M.; Duno, M.; Lund, A.M.; Skovby, F.; Christensen, E. Xanthurenic aciduria due to a mutation in KYNU encoding kynureninase (2007), J. Inherit. Metab. Dis., 30, 248-255.
[Meng 2009] Meng, Y.; Katsuma, S.; Mita, K.; Shimada, T. Abnormal red body coloration of the silkworm, Bombyx mori, is caused by a mutation in a novel kynureninase (2009), Genes Cells, 14, 129-140.
[Lima 2009] Lima, S.; Kumar, S.; Gawandi, V.; Momany, C.; Phillips, R.S. Crystal structure of the Homo sapiens kynureninase-3-hydroxyhippuric acid inhibitor complex: insights into the molecular basis of kynureninase substrate specificity (2009), J. Med. Chem., 52, 389-396.
[Kumar 2010] Kumar, S.; Gawandi, V.B.; Capito, N.; Phillips, R.S. Substituent effects on the reaction of beta-benzoylalanines with Pseudomonas fluorescens kynureninase (2010), Biochemistry, 49, 7913-7919.
[Feng 2012] Feng, Y.; Bowden, B.; Kapoor, V. Ianthellamide A, a selective kynurenine-3-hydroxylase inhibitor from the Australian marine sponge Ianthella quadrangulata (2012), Bioorg. Med. Chem. Lett., 22, 3398-3401.
[Maitrani 2013] Maitrani, C.; Phillips, R.S. Substituents effects on activity of kynureninase from Homo sapiens and Pseudomonas fluorescens (2013), Bioorg. Med. Chem., 21, 4670-4677.
[Phillips 2014] Phillips, R.S.; Scott, I.; Paulose, R.; Patel, A.; Barron, T.C. The phosphate of pyridoxal-5'-phosphate is an acid/base catalyst in the mechanism of Pseudomonas fluorescens kynureninase (2014), FEBS J., 281, 1100-1109.
[Phillips 2019] Phillips, R.; Crocker, M.; Lin, R.; Idowu, O.; McCannon, D.; Lima, S. The roles of Ser-36, Asp-132 and Asp-201 in the reaction of Pseudomonas fluorescens kynureninase (2019), Biochim. Biophys. Acta Proteins Proteom., 1867, 722-731 .
[Liu 2019] Liu, Y.; Feng, X.; Lai, J.; Yi, W.; Yang, J.; Du, T.; Long, X.; Zhang, Y.; Xiao, Y. A novel role of kynureninase in the growth control of breast cancer cells and its relationships with breast cancer (2019), J. Cell. Mol. Med., 23, 6700-6707 .